# Chondroitin sulfate A (JAN)
KEGG drug D00080

## Properties
* Formula: (C14H21NO14S)n

## Efficacy
* Analgesic, Anti-inflammatory

## Classification
* Anatomical Therapeutic Chemical (ATC) classification > M MUSCULO-SKELETAL SYSTEM > M01 ANTIINFLAMMATORY AND ANTIRHEUMATIC PRODUCTS > M01A ANTIINFLAMMATORY AND ANTIRHEUMATIC PRODUCTS, NON-STEROIDS > M01AX Other antiinflammatory and antirheumatic agents, non-steroids > M01AX25 Chondroitin sulfate
* Risk category of Japanese OTC drugs > Third-class OTC drugs > Inorganic and organic chemicals > Chondroitin sulfate A

## Comment
* Component of Danaparoid sodium
* Same as: C00634
* ATC code: M01AX25
* Chemical structure group: DG00762
* Product (DG00762): D04078<JP>

## Cross-references
* CAS: 24967-93-9
* PubChem: 7847148
* NIKKAJI: J290.949I
